Abca1 (ATP-binding cassette, sub-family A member 1)
Mus musculus, PhosphoSitePlus regulatory sites

Protein type: Membrane protein, integral; Membrane protein, multi-pass; Transporter; Transporter, ABC family; Vesicle
UniProt: P41233

Modified sites with a known effect (2):
- T1286 phosphorylation: QSCLHPFtEDDAVDP | function: protein degradation; protein processing | note: Mutants showed increase of cell surface protein levels. ; T1286A and T1305A mutants are not degraded by calpain or stabilized by apoA-1. | PMID 12869555
- T1305 phosphorylation: IDPESREtDLLSGMD | function: protein degradation; protein processing | note: Mutants showed increase of cell surface protein levels. ; T1286A and T1305A mutants are not degraded by calpain or stabilized by apoA-1. | PMID 12869555
